*Folate biosynthesis in Leishmania major strain Friedlin
Subsystem of OptFlux repository model iAC560, a genome-scale metabolic model of Leishmania major strain Friedlin. It holds 10 reactions and 8 genes.

1. dihydrofolate synthase (DHFS), EC 6.3.2.12
   ATP + Dihydropteroate + L Glutamate → ADP + 7 8 Dihydrofolate + H + Phosphate  (cytosol)
   Genes: LmjF36.2610

2. dihydrofolate reductase (DHFOR2), EC 1.5.1.3
   7 8 Dihydrofolate + Nicotinamide adenine dinucleotide phosphate ⇌ Folate + Nicotinamide adenine dinucleotide phosphate reduced  (cytosol)
   Genes: LmjF06.0860

3. dihydrofolate reductase (DHFOR2a), EC 1.5.1.3
   7 8 Dihydrofolate + Nicotinamide adenine dinucleotide ⇌ Folate + Nicotinamide adenine dinucleotide reduced  (cytosol)
   Genes: LmjF06.0860

4. 5,6,7,8-Tetrahydrofolate:NADP+ oxidoreductase (THFOAi), EC 1.5.1.3
   Folate + H + 2 Nicotinamide adenine dinucleotide phosphate reduced → 2 Nicotinamide adenine dinucleotide phosphate + 5 6 7 8 Tetrahydrofolate  (cytosol)
   Genes: LmjF06.0860

5. Tetrahydrofolate:L-glutamate gamma-ligase (ADP-forming) (THFGLUS), EC 6.3.2.17
   ATP + L Glutamate + 5 6 7 8 Tetrahydrofolate ⇌ ADP + H + Phosphate + Tetrahydrofolyl Glu 2  (cytosol)
   Genes: LmjF36.2610

6. 5,6,7,8-Tetrahydrofolate:NAD+ oxidoreductase (THFOCi), EC 1.5.1.3
   Folate + H + 2 Nicotinamide adenine dinucleotide reduced → 2 Nicotinamide adenine dinucleotide + 5 6 7 8 Tetrahydrofolate  (cytosol)
   Genes: LmjF06.0860

7. Dihydroneopterin triphosphate pyrophosphatase (DNTPPAn)
   2 Amino 4 hydroxy 6 erythro 1 2 3 trihydroxypropyl dihydropteridine triphosphate + H2O → Dihydroneopterin monophosphate + H + Diphosphate  (nucleus)
   Genes: LmjF10.0170 or LmjF32.1530 or LmjF24.2280 or LmjF34.2610 or LmjF13.0500

8. Dihydroneopterin monophosphate dephosphorylase (DNMPPAn)
   Dihydroneopterin monophosphate + H2O → 2 Amino 4 hydroxy 6 D erythro 1 2 3 trihydroxypropyl 7 8 dihydropteridine + Phosphate  (nucleus)
   Genes: LmjF10.0170 or LmjF24.2280 or LmjF34.2610 or LmjF32.1530 or LmjF13.0500

9. NADPH:6,7-dihydropteridine oxidoreductase (HPDOAi)
   6 7 Dihydrobiopterin + H + Nicotinamide adenine dinucleotide phosphate reduced → Nicotinamide adenine dinucleotide phosphate + Tetrahydrobiopterin  (cytosol)
   Genes: LmjF34.4330

10. NADH:6,7-dihydropteridine oxidoreductase (HPDOCi)
   6 7 Dihydrobiopterin + H + Nicotinamide adenine dinucleotide reduced → Nicotinamide adenine dinucleotide + Tetrahydrobiopterin  (cytosol)
   Genes: LmjF34.4330

Genes: LmjF06.0860, LmjF36.2610, LmjF10.0170, LmjF24.2280, LmjF34.2610, LmjF32.1530, LmjF13.0500, LmjF34.4330